MNXR156810: Delta Guanidinovaleric acid exchange

Reaction: Delta Guanidinovaleric acid [side 1] = Delta Guanidinovaleric acid [side 2]
Mass and charge balanced. Transport between compartments.

The same reaction in each source database:
- BiGG EX_gudptn_e (Delta Guanidinovaleric acid exchange): Delta Guanidinovaleric acid [model boundary] = Delta Guanidinovaleric acid [extracellular]
- BiGG GUDPTNtex (Guanidinovaleric acid transport via diffusion extracellular to periplasm): Delta Guanidinovaleric acid [periplasm] = Delta Guanidinovaleric acid [extracellular]
